Pathway or functional system: Type IVB secretion/DNA transfer system
Organism: Bacteria and Archaea
Source: COG database 2024

Orthologous groups:
- DotG: Type IVB secretion/DNA transfer system protein DotG/IcmE, contains pentapeptide repeats (COG1357; category intracellular trafficking, secretion, and vesicular transport; PMID 21743810; PDB 2BM4)
- DotC: Type IVB secretion/DNA transfer system protein DotC/TraI (COG6034; category intracellular trafficking, secretion, and vesicular transport; PMID 21743810; PDB 6X62)
- DotD: Type IVB secretion/DNA transfer system protein DotD (COG6035; category intracellular trafficking, secretion, and vesicular transport; PMID 21743810; PDB 3ADY)
- DotE: Type IVB secretion/DNA transfer system protein DotE/IcmC (COG6036; category intracellular trafficking, secretion, and vesicular transport; PMID 21743810)
- DotF: Type IVB secretion/DNA transfer system protein DotF/IcmG (COG6037; category intracellular trafficking, secretion, and vesicular transport; PMID 15652976 , 21743810, 23762385; PDB 7MUD)
- DotH: Type IVB secretion/DNA transfer system protein DotH/IcmK, contains pentapeptide repeats (COG6038; category intracellular trafficking, secretion, and vesicular transport; PMID 21743810; PDB 6X62)
- DotN: Type IVB secretion/DNA transfer system protein DotN/IcmJ (COG6039; category intracellular trafficking, secretion, and vesicular transport; PMID 21743810; PDB 5X42)
